# Prkd3, protein kinase D3 (Mus musculus)

Lipid-related gene in the LIPID MAPS Proteome Database (LMP003860). Gene ID 75292. UniProt Q5FWX6, Q8K1Y2, D3Z6I0.

Synonyms: 4930557O20Rik; 5730497N19Rik; PKD3; Pkcnu; Prkcn
Map Location: 17 E3 17
Catalytic Activity: ATP + a protein = ADP + a phosphoprotein.
Similarity: Contains 1 PH domain.
Similarity: Contains PH domain.
Similarity: Contains protein kinase domain.
GO function: ATP binding (IEA); metal ion binding (IEA); protein kinase C activity (IEA)
GO process: intracellular signal transduction (IEA)
Domains: Diacylglycerol/phorbol-ester binding; Pleckstrin homology domain; Pleckstrin homology-like domain; Protein kinase, ATP binding site; Protein kinase C-like, phorbol ester/diacylglycerol-binding domain; Protein_Kinase_C_mu-related; Protein kinase domain; Protein kinase-like domain; Serine/threonine/dual specificity protein kinase, catalytic domain; Serine/threonine-protein kinase, active site